TUBB3 (tubulin, beta 3)
Signalling relations curated in SPIKE. Organism: Homo sapiens.

- Member of: Tubulin beta (family); tubulin, beta (family)
- Interacts with: DDX39B (IP) [PMID 16169070]; ROBO1 (IP) [PMID 16169070]; EEF1G (IP) [PMID 16169070]; LAPTM4A (IP) [PMID 16169070]; STAU1 (Y2H) [PMID 17145710]; GRB2 (Y2H) [PMID 17145710]; MRPL28 (IP) [PMID 16169070]; HEXD (Y2H) [PMID 16169070]; MAP3K3 (Y2H) [PMID 14743216, 17145710]; KHDRBS1 (IP) [PMID 16169070]; PHIP (IP) [PMID 16169070]; CAMSAP3 (Y2H) [PMID 16169070]; TF (IP) [PMID 16169070]; SPTSSA (IP) [PMID 16169070]; ARHGEF7 (IP) [PMID 16169070]; GABARAP (IP) [PMID 16169070]; SEL1L3 (Y2H) [PMID 16169070]; LIG1 (IP) [PMID 16169070]; INSM1 (IP) [PMID 16169070]; RILPL2 (Y2H) [PMID 16169070]